Arabidopsis thaliana: enzymatic reactions outside pathways, no EC number (part 1 of 2)

Source: AraCyc

Reactions (part 1 of 2):
- abieta-7,13-dien-18-ol + NADPH + H+ + oxygen => abieta-7,13-dien-18,18-diol + NADP+ + H2O (EC 1.14.13.109; RXN-8508)
   enzyme: AT1G73340.1, encoded by AT1G73340.1; evidence: computational
   enzyme: AT2G44890, encoded by AT2G44890.1; evidence: computational
   enzyme: abietadienol hydroxylase, encoded by AT2G45510.1; evidence: computational
- feruloyl-CoA <=> 6'-hydroxyferuloyl-CoA (RXN4FS-5)
   enzyme: oxidoreductase, acting on paired donors, with incorporation or reduction of molecular oxygen, 2-oxoglutarate as one donor, and incorporation of one atom each of oxygen into both donors, encoded by AT1G55290.1
   enzyme: 2-oxoglutarate-dependent dioxygenase, encoded by AT3G13610.1; evidence: experimental, PMID 18547395. Note: The recombinant F6?H1 expressed in Escherichia coli as histidine-tagged protein catalyzed the ortho-hydroxylation of feruloyl CoA. The enzyme activity was entirely dependent on the presence of 2-oxoglutarate and the Fe(II) ion, indicating that F6'H1 belongs to 2-oxoglutarate-dependent dioxygenase (2OGD) family of enzymes[PMID 18547395].
   enzyme: oxidoreductase, encoded by AT4G23340.1
- a hydroxyacyl-CoA + 3 malonyl-CoA + 2 H+ <=> a hydroxylated tetraketide α-pyrone + 3 CO2 + 4 coenzyme A (RXN-12183)
   enzyme: tetraketide α-pyrone synthase, encoded by PKSA (AT1G02050.1); Km a hydroxyacyl-CoA 25 µM; evidence: experimental, PMID 21193570. Note: Recombinant PKSA and PKSB catalyzed the condensation of varies fatty acyl-CoAs with malonyl-CoA in yielding triketide α-pyrones and tetraketide α-pyrones, in vitro. Triketide α-pyrones likely represents derailment reaction products, with poor active enzymes becoming unavailable to perform the third round of condensation to malnoyl-CoA that is required to build up the tetraketide α-pyrones. In a substrate competition assay, PKSA clearly showed in vitro preference for hydroxyl fatty acyl-CoAs, i.e. preference for 16-hydroxy palmitoyl-CoA over palmitoyl-CoA, and a strong preference for 12-hydroxy stearoyl-CoA over stearoyl-CoA. The catalytic efficiency of PKSA for 16-hydroxy palmitoyl-CoA is 40-fold higher than that of palmitoyl-CoA.   PKSA and PKSB are tightly co-expressed with ACOS5. Both genes are specifically expressed in tapetal cells during microspore development in Arabidopsis anthers. Mutants displayed pollen exine layer defects.
   enzyme: tetraketide α-pyrone synthase, encoded by PKSB (AT4G34850.1); evidence: experimental, PMID 21193570. Note: Recombinant PKSA and PKSB catalyzed the condensation of varies fatty acyl-CoAs with malonyl-CoA in yielding triketide α-pyrones and tetraketide α-pyrones, in vitro. Triketide α-pyrones likely represents derailment reaction products, with poor active enzymes becoming unavailable to perform the third round of condensation to malnoyl-CoA that is required to build up the tetraketide α-pyrones. In a substrate competition assay, PKSA clearly showed in vitro preference for hydroxyl fatty acyl-CoAs, i.e. preference for 16-hydroxy palmitoyl-CoA over palmitoyl-CoA, and a strong preference for 12-hydroxy stearoyl-CoA over stearoyl-CoA. The catalytic efficiency of PKSA for 16-hydroxy palmitoyl-CoA is 40-fold higher than that of palmitoyl-CoA.   PKSA and PKSB are tightly co-expressed with ACOS5. Both genes are specifically expressed in tapetal cells during microspore development in Arabidopsis anthers. Mutants displayed pollen exine layer defects.
   enzyme: gtransferase, transferring groups other than amino-acyl groups, encoded by AT4G00040.1; evidence: computational
- lipoyl-adenylate + [glycine cleavage system lipoyl-carrier protein]-L-lysine => a [glycine-cleavage complex H protein] N6-lipoyl-L-lysine + AMP + 2 H+ (EC 2.7.7.63; RXN-13039)
   enzyme: lipoate—protein ligase, encoded by AT3G29010.1; evidence: computational
- NAD+ [in] + H+ [in] + 2 e- => NADH [in] (RXN0-5248)
   enzyme: NADH dehydrogenase (ubiquinone), encoded by ATCG01250.1, ATCG00430.1, AT1G16700.1, AT2G07689.1, ATCG00890.1; evidence: computational
   enzyme: ATMG01275, encoded by ATMG01275.1; evidence: computational
   enzyme: AT4G28005.1, encoded by AT4G28005.1; evidence: computational
   enzyme: AT2G07751, encoded by AT2G07751.1; evidence: computational
   enzyme: AT2G07785, encoded by AT2G07785.1; evidence: computational
   enzyme: AT3G62790.1, encoded by AT3G62790.1; evidence: computational
   enzyme: oxidoreductase, acting on NADH or NADPH, encoded by ATCG01100.1; evidence: computational
   enzyme: AT1G70760.1, encoded by AT1G70760.1; evidence: computational
- (S)-1-pyrroline-5-carboxylate + NAD+ + 2 H2O => H+ + L-glutamate + NADH (EC 1.5.1; PYRROLINECARBDEHYDROG-RXN)
   enzyme: 1-pyrroline-5-carboxylate dehydrogenase, encoded by AT5G62530.1; located in mitochondrion; evidence: computational
- oxygen + NAD(P)H + 4,4-dimethyl-5α-cholest-7-en-3β-ol + H+ => 4β-hydroxymethyl-4α-methyl-5α-cholest-7-en-3β-ol + H2O + NAD(P)+ (EC 1.14.13.72; 1.14.13.72-RXN)
   enzyme: 4-α-methyl-δ7-sterol-4α-methyl oxidase, encoded by AT1G07420.1
   enzyme: methylsterol monooxygenase, encoded by AT4G22755.1, AT2G29390.1, AT4G22756.1; evidence: computational
   enzyme: 4,4-dimethyl-9β,19-cyclopropylsterol-4α-methyl oxidase, encoded by AT4G12110.1
- zeaxanthin + NADPH + oxygen <=> antheraxanthin + NADP+ + H2O (RXN1F-153)
   enzyme: zeaxanthin epoxidase, encoded by ABA1 (AT5G67030.1); located in chloroplast thylakoid; evidence: computational
- N, N-dihydroxy-tetrahomomethionine + H+ => (E)-7-(methylthio)heptanaldoxime + H2O + CO2 (RXN-13025)
   enzyme: CYP79F2, encoded by AT1G16400.1; located in endoplasmic reticulum; evidence: computational
- L-selenocystathionine => 2-aminoprop-2-enoate + seleno-L-homocysteine + H+ (RXN-15137)
   enzyme: cystathionine beta-lyase, encoded by AT3G57050.1; located in chloroplast
- N-hydroxy-tetrahomomethionine + oxygen + a reduced [NADPH-hemoprotein reductase] => N, N-dihydroxy-tetrahomomethionine + H2O + an oxidized [NADPH-hemoprotein reductase] (RXN-13024)
   enzyme: CYP79F2, encoded by AT1G16400.1; located in endoplasmic reticulum; evidence: computational
- erythrodiol + NADPH + oxygen + H+ => oleanolic aldehyde + NADP+ + 2 H2O (RXN-13504)
   enzyme: erythrodiol dehydrogenase, encoded by AT5G36130.1, AT5G36110.1, AT5G36140.1; evidence: computational
- 1-aminocyclopropane-1-carboxylate => (2Z)-2-aminobut-2-enoate + H+ (RXN-15149)
   enzyme: D-cysteine desulfhydrase, encoded by AT1G48420.1; evidence: computational
- N, N-dihydroxytrihomomethionine + H+ => (E)-6-(methylthio)hexanaldoxime + H2O + CO2 (RXN-13023)
   enzyme: CYP79F2, encoded by AT1G16400.1; located in endoplasmic reticulum; evidence: computational
- antheraxanthin + NADPH + oxygen <=> violaxanthin + NADP+ + H2O (RXN1F-154)
   enzyme: zeaxanthin epoxidase, encoded by ABA1 (AT5G67030.1); located in chloroplast thylakoid; evidence: computational
- a ubiquinone + 2 H+ [in] + 2 e- => an ubiquinol (RXN0-5244)
   enzyme: AT3G62790.1, encoded by AT3G62790.1; evidence: computational
   enzyme: ATMG01275, encoded by ATMG01275.1; evidence: computational
   enzyme: AT4G28005.1, encoded by AT4G28005.1; evidence: computational
   enzyme: NADH dehydrogenase (ubiquinone), encoded by AT2G07689.1, ATCG01250.1, ATCG00890.1, ATCG00430.1, AT1G16700.1; evidence: computational
   enzyme: oxidoreductase, acting on NADH or NADPH, encoded by ATCG01100.1; evidence: computational
   enzyme: AT2G07751, encoded by AT2G07751.1; evidence: computational
   enzyme: AT1G70760.1, encoded by AT1G70760.1; evidence: computational
   enzyme: AT2G07785, encoded by AT2G07785.1; evidence: computational
- pyrethrin I + H2O <=> (S)-pyrethrolone + (1R)-trans-chrysanthemate + H+ (RXN-13467)
   enzyme: pyrethrin I hydrolase, encoded by AT1G71120.1, AT5G03590.3, AT5G03600.2, AT5G45950.1; evidence: computational
- gentiobiose + H2O <=> 2 D-glucopyranose (RXN-10772)
   enzyme: beta-gentiobiose beta-glucosidase, encoded by BGLU44 (AT3G18080.1); evidence: experimental, PMID 15604686
- 1-hydroxy-3-indolylmethyl glucosinolate <=> neoglucobrassicin (RXNQT-4380)
   enzyme: O-methyltransferase, encoded by AT1G21110.1, AT5G53810.1, AT1G76790.1, AT1G21130.1, AT1G77530.1, AT5G37170.1
   enzyme: AT1G21120.2, encoded by AT1G21120.2
   enzyme: indole glucosinolate methyltransferase, encoded by AT1G21100.1, AT1G21120.1; evidence: experimental, PMID 21317374
- N,N-dihydroxy-L-dihomomethionine + H+ => (E)-5-(methylthio)pentanaldoxime + H2O + CO2 (RXN-13020)
   enzyme: CYP79F2, encoded by AT1G16400.1; located in endoplasmic reticulum; evidence: computational
- oleanolic aldehyde + NADPH + oxygen => oleanolate + NADP+ + H2O (RXN-13505)
   enzyme: oleanolic aldehyde 28-monooxygenase, encoded by AT5G36130.1, AT5G36110.1, AT5G36140.1; evidence: computational
- α-glucose 1,6-bisphosphate + a phosphoglucomutase => D-glucopyranose 6-phosphate + a phosphorylated phosphoglucomutase (RXN-16998)
   enzyme: AT5G17530.4, encoded by AT5G17530.4
   enzyme: AT1G70730.3, encoded by AT1G70730.3
   enzyme: AT1G23190.1, encoded by AT1G23190.1
   enzyme: intramolecular transferase, phosphotransferases, encoded by AT1G70820.1
- esculin + H2O <=> esculetin + β-D-glucopyranose (RXN-10783)
   enzyme: esculin beta-glucosidase, encoded by BGLU44 (AT3G18080.1); evidence: experimental, PMID 15604686
- (E)-4-(methylthio)-butanaldoxime + NADPH + oxygen + L-cysteine + H+ => S-(4-methylthiobutylhydroximoyl)-L-cysteine + NADP+ + 2 H2O (RXN-2207)
   enzyme: CYP83A1 4-methylthiobutanaldoxime monooxygenase, encoded by AT4G13770.1; evidence: experimental, PMID 12970475
- 11-oxo-β-amyrin + NADPH + oxygen + H+ => 30-hydroxy-11-oxo-β-amyrin + NADP+ + H2O (RXN-13492)
   enzyme: 11-oxo-β-amyrin 30-monooxygenase, encoded by AT3G14640.2, AT3G14680.1, AT3G14660.1, AT3G14690.2, AT3G14620.1; evidence: computational
- H+ + UDP-4-dehydro-6-deoxy-α-D-glucose + NADPH => UDP-β-L-rhamnose + NADP+ (RXN-5481)
   enzyme: nucleotide rhamnose synthase, encoded by NRS/ER (AT1G63000.1); evidence: experimental, PMID 15020741
- a 2-thiouridine34 in tRNA + GTP + glycine + a 5,10-methylenetetrahydrofolate + H2O => a 5-carboxymethylaminomethyl-2-thiouridine34 in tRNA + GDP + a 7,8-dihydrofolate + phosphate (RXN0-7082)
   enzyme: AT2G13440.1, encoded by AT2G13440.1; evidence: computational
   enzyme: AT1G78010.1, encoded by AT1G78010.1; evidence: computational
- 2 L-tyrosine + oxygen => 2 L-dopa (RXN-5861)
   enzyme: L-tyrosinase monooxygenase (membrane-bound), encoded by AT3G21405.1; evidence: computational
- 3-ureidoacrylate + H2O <=> H+ + carbamate + aminoacrylate (RXN0-6451)
   enzyme: peroxyureidoacrylate/ureidoacrylate amidohydrolase, encoded by AT3G16190.1; evidence: computational
- a phosphorylated phosphoglucomutase + α-D-glucopyranose 1-phosphate => α-glucose 1,6-bisphosphate + a phosphoglucomutase (RXN-16997)
   enzyme: intramolecular transferase, phosphotransferases, encoded by AT1G70820.1
   enzyme: AT1G23190.1, encoded by AT1G23190.1
   enzyme: AT1G70730.3, encoded by AT1G70730.3
   enzyme: AT5G17530.4, encoded by AT5G17530.4
- L-tetrahomomethionine + oxygen + a reduced [NADPH-hemoprotein reductase] => N-hydroxy-tetrahomomethionine + H2O + an oxidized [NADPH-hemoprotein reductase] + H+ (RXN-12989)
   enzyme: CYP79F2, encoded by AT1G16400.1; located in endoplasmic reticulum; evidence: computational
- GS-methylhydroquinone + glutathione => methyl-p-hydroquinone + glutathione disulfide (EC 1.8.5.7; RXN0-7010)
   enzyme: AT5G44990, encoded by AT5G44990.1; evidence: computational
   enzyme: AT5G45020, encoded by AT5G45020.1; evidence: computational
   enzyme: AT4G19880, encoded by AT4G19880.2; evidence: computational
   enzyme: glutathione transferase, encoded by AT5G44000.1; evidence: computational
- a flavanone + oxygen + NADPH + H+ => a 3'-hydroxy flavanone + NADP+ + H2O (EC 1.14.13.88; RXN-7783)
   enzyme: flavonone 3′-hydroxylase, encoded by AT4G12334.1; evidence: computational
- (Z)-2-methylureidoacrylate peracid + H2O => (Z)-2-methyl-peroxyaminoacrylate + carbamate + H+ (RXN-12896)
   enzyme: peroxyureidoacrylate/ureidoacrylate amidohydrolase, encoded by AT3G16190.1; evidence: computational
- β-amyrin + NADPH + oxygen + H+ => erythrodiol + NADP+ + H2O (RXN-13503)
   enzyme: β-amyrin 28-monooxygenase, encoded by AT5G36140.1, AT5G36110.1, AT5G36130.1; evidence: computational
- aurachin C + oxygen + NAD(P)H + H+ => aurachin C epoxide + NAD(P)+ + H2O (RXN-15029)
   enzyme: AT5G05320.1, encoded by AT5G05320.1; evidence: computational
   enzyme: AT4G38540.1, encoded by AT4G38540.1; evidence: computational
   enzyme: monooxygenase, encoded by AT2G35660.1, AT2G29720.1; evidence: computational
- L-trihomomethionine + oxygen + a reduced [NADPH-hemoprotein reductase] => N-hydroxytrihomomethionine + H2O + an oxidized [NADPH-hemoprotein reductase] + H+ (RXN-13021)
   enzyme: CYP79F2, encoded by AT1G16400.1; located in endoplasmic reticulum; evidence: computational
- S-adenosyl-L-methionine + a 2-[(3S)-3-amino-3-carboxypropyl]-L-histidine-[translation elongation factor 2] => a 2-[(3S)-3-carboxy-3-(methylammonio)propyl]-L-histidine-[translation elongation factor 2] + H+ + S-adenosyl-L-homocysteine (EC 2.1.1.98; RXN-11370)
   enzyme: diphthine synthase, encoded by AT4G31790.1; evidence: computational
- L-methionine + (indol-3-yl)pyruvate <=> L-tryptophan + 4-(methylthio)-2-oxobutanoate (EC 2.6.1.27; RXN-14685)
   enzyme: transaminase, encoded by AT1G80360.1; evidence: computational
- 4β-hydroxymethyl-4α-methyl-5α-cholest-7-en-3β-ol + NAD(P)H + H+ + oxygen => 3β-hydroxy-4β-methyl-5α-cholest-7-ene-4α-carbaldehyde + NAD(P)+ + 2 H2O (EC 1.14.13.72; RXN-6271)
   enzyme: methylsterol monooxygenase, encoded by AT2G29390.1, AT4G22755.1, AT4G22756.1; evidence: computational
   enzyme: 4,4-dimethyl-9β,19-cyclopropylsterol-4α-methyl oxidase, encoded by AT4G12110.1
   enzyme: 4-α-methyl-δ7-sterol-4α-methyl oxidase, encoded by AT1G07420.1
- a 2-thiouridine34 in tRNA + a 5,10-methylenetetrahydrofolate + ammonium + GTP + H2O <=> a 5-aminomethyl-2-thiouridine34 in tRNA + a 7,8-dihydrofolate + GDP + phosphate (RXN0-7083)
   enzyme: AT2G13440.1, encoded by AT2G13440.1; evidence: computational
   enzyme: AT1G78010.1, encoded by AT1G78010.1; evidence: computational
- D-threo-isocitrate + NADP+ <=> oxalosuccinate + NADPH + H+ (EC 1.1.1; RXN-9951)
   enzyme: isocitrate dehydrogenase (NADP+), encoded by AT5G14590.1, AT1G54340.1; evidence: computational
- L-serine => H+ + 2-aminoprop-2-enoate + H2O (RXN-15125)
   enzyme: serine racemase, encoded by AT4G11640.1; evidence: computational
- ADP-α-D-glucose + H2O <=> AMP + α-D-glucopyranose 1-phosphate + 2 H+ (RXN-10770)
   enzyme: ADP-glucose pyrophosphohydrolase, encoded by AT4G11980.1; evidence: experimental, PMID 18815383
- (Z)-2-methylbutanal oxime => 2-methylbutanenitrile + H2O (EC 1.14.13.-; RXN-9641)
   enzyme: AT5G57260, encoded by AT5G57260.1; evidence: computational
   enzyme: AT5G25120, encoded by AT5G25120.1; evidence: computational
   enzyme: AT5G25180, encoded by AT5G25180.1; evidence: computational
   enzyme: AT5G25130, encoded by AT5G25130.1; evidence: computational, experimental, PMID 22897443
- H+ + (E)-8-(methylthio)octanaldoxime + NADPH + oxygen + L-cysteine => S-8-methylthiooctylhydroximoyl-L-cysteine + NADP+ + 2 H2O (RXNQT-4317)
   enzyme: CYP83A1 8-methylthiooctanaldoxime monooxygenase, encoded by AT4G13770.1; evidence: author statement, PMID 12970475
- UDP-N-acetyl-α-D-glucosamine + (S)-malate <=> H+ + malyl-N-acetyl-D-glucosamine + UDP (EC 2.4.1; RXN8J2-1)
   enzyme: AT3G15940.1, encoded by AT3G15940.1; evidence: computational
- C-132-carboxypyropheophorbide a => CO2 + pyropheophorbide a (RXN-13939; spontaneous)
   enzyme: pheophorbidase, encoded by AT4G09900.1, AT1G33990.1; evidence: computational
- H+ + (E)-5-(methylthio)pentanaldoxime + NADPH + oxygen + L-cysteine => S-5-methylthiopentylhydroximoyl-L-cysteine + NADP+ + 2 H2O (RXNQT-4314)
   enzyme: CYP83A1 5-methylthiopentanaldoxime monooxygenase, encoded by AT4G13770.1; evidence: experimental, PMID 12970475
- 2-(α-hydroxyethyl)thiamine diphosphate + a [pyruvate dehydrogenase E2 protein] N6-lipoyl-L-lysine => a [pyruvate dehydrogenase E2 protein] N6-S-acetyldihydrolipoyl-L-lysine + thiamine diphosphate (RXN-12508)
   enzyme: alpha-ketoacid dehydrogenase, encoded by AT2G34590.1; evidence: computational
- N-hydroxytrihomomethionine + oxygen + a reduced [NADPH-hemoprotein reductase] => N, N-dihydroxytrihomomethionine + H2O + an oxidized [NADPH-hemoprotein reductase] (RXN-13022)
   enzyme: CYP79F2, encoded by AT1G16400.1; located in endoplasmic reticulum; evidence: computational
- ATP + UTP + ammonium => ADP + phosphate + CTP + 2 H+ (RXN-14325)
   enzyme: AT4G02120.2, encoded by AT4G02120.2; evidence: computational
- D-myo-inositol (1,3,4,5)-tetrakisphosphate => D-myo-inositol (1,3,4,6)-tetrakisphosphate (RXN-10956)
   enzyme: D-myo-inositol (1,3,4,5)-tetrakisphosphate isomerase, encoded by AT2G43980.1; evidence: experimental, PMID 17698066
